EC 1.1.3.4: glucose oxidase (BRENDA) (part 1 of 13)
Synonyms: AldO, beta-D-glucose oxidase, beta-D-glucose oxygen-1-oxidoreductase, beta-D-glucose/oxygen 1-oxidoreductase, beta-D-glucose: oxygen 1-oxidoreductase, beta-D-glucose:O2 1-oxidoreductase, beta-D-glucose:O2-1-oxidoreductase, beta-D-glucose:oxygen 1-oxido-reductase, beta-D-glucose:oxygen 1-oxidoreductase, beta-D-glucose:oxygen oxidoreductase, beta-D-glucose:oxygen-1-oxidoreductase, beta-D-glucose:quinone oxidoreductase, CngoxA, corylophyline, D-glucose oxidase, D-glucose-1-oxidase, deoxin-1, glucose aerodehydrogenase, glucose oxyhydrase, glucose-1-oxidase, GO-2, GOD, GOX, GOxP5, microcid, More, notatin, oxidase, glucose, pen-GOx, penatin, yGOXpenag
KEGG pathways: Biosynthesis of secondary metabolites; Microbial metabolism in diverse environments; Pentose phosphate pathway
MetaCyc pathways: 2-deoxy-D-glucose 6-phosphate degradation

Protein:
- Phanerodontia chrysosporium, Bombyx mori, Aspergillus niger, Penicillium janthinellum, Penicillium amagasakiense, Penicillium chrysogenum, Talaromyces purpureogenus, Mycoderma aceti, Talaromyces stipitatus, Pleurotus ostreatus, Talaromyces variabilis, Talaromyces pinophilus, Talaromyces funiculosus, Talaromyces funiculosus 46.1, Penicillium adametzii, Penicillium adametzii LF F-2044.1, Aspergillus niger NFCCP, Streptomyces coelicolor, Streptomyces coelicolor A3(2), Helicoverpa armigera, Aspergillus niger NRRL-3, Penicillium canescens, Penicillium canescens CBS 120262, Mus musculus, Mucor circinelloides, Fusarium oxysporum f. sp. lycopersici, Fusarium oxysporum f. sp. lycopersici 4287, no activtiy in Phanerochaete chrysosporium, Aspergillus niger EBL-A, Aspergillus niger PIL7, Cystobasidium laryngis, Goffeauzyma gastrica, Goffeauzyma gilvescens, Leucosporidium creatinivorum, Sporidiobolus salmonicolor, Aspergillus tubingensis, Aspergillus tubingensis CTM 507 [Kelley 1988, Kelley 1986, Demura 1989, Okuma 1989, Takegawa 1989, Ye 1988, Kozhukharova 1988, Eriksson 1987, Szajani 1987, Fiedurek 1986, Kunst 1984, Alberti 1982, Solomon 1981, Cho 1978, Nakamura 1976, Tsuge 1975, Bright 1975, Constantinides 1973, Pazur 1966, Bentley 1963, Swoboda 1965, Kusai 1960, Yoshimura 1971, Abalikhina 1971, Chaga 1973]
- further papers [VanDijken 1980, Nakamatsu 1975, Hayashi 1976, Kalisz 1990, Degani 1988, Sanner 1991, Bright 1969, Voet 1984, Chan 1977, Duke 1969, Weibel 1971, Swoboda 1969, Kim 1991, Hecht 1993a, Shin 1993, Hellmuth 1995, Garzillo 1995, Kalisz 1997, Rando 1997, Huwel 1997, Witt 1998, Haouz 1998, Akhtar 2002, Trytek 2002, Zhang 2004]
- further papers [Semashko 2003, Akhtar 2003, Seymour 2002, Ivanova 2003, Yoshimoto 2004, Jan 2004, Gupta 2003, Zoldak 2004, Brahim 2002, Wohlfahrt 2004, Ko 2002, Eryomin 2006, Bhatti 2006, Rost 2006, Jan 2006, Van Hellemond 2009, Bahshi 2008, Yu 2009, Wong 2008, van Bloois 2009, Hu 2008, Miron 2008, Forneris 2008, Jairajpuri 2008, Tao 2009]
- further papers [Gao 2009, Bankar 2009, Johnstone-Robertson 2008, Oh 2008, Jo 2009, Paz-Alfaro 2009, Guiseppi-Elie 2009, Wu 2009, He 2009, Kumar 2009, Moreno-Jimenez 2008, Liu 2009, Hashemifard 2010, Macias-Sanchez 2011, Altikatoglu 2010, Eryomin 2009, Bhatti 2009, Courjean 2011, Wang 2010, Maruthasalam 2010, Cao 2012, Ritter 2013, Kagan 2013, Holland 2011, Seehuber 2013]
- further papers [Zhang 2011, Mecheri 2015, Semashko 2013, Volc 1996, Yu 2014, Zia 2013, Suraniti 2013, Xu 2017, Tribst 2014, Todde 2014, Jithendar 2015, Yuivar 2017, Kriaa 2020a, Kriaa 2020b, Jagathy 2017]
- 8 species; Penicillium sp. [Nakamatsu 1975]
- ATCC 9029; Aspergillus niger [Ferreira 2005]
- G-13 mutant, culture conditions; Aspergillus niger [Rogalski 1988]
- No.319; Aspergillus sp., Aspergillus sp. No.319 [Karube 1977]
- apple blue mold, strain O-385-10; Penicillium expansum [Kim 2005]
- commercial preparation; unidentified [Woodward 1985]
- northeastern fall-flower honey; cellular organism [Schepartz 1964]
- strain ATCC 42132; Malassezia sympodialis [Zargari 2007]
- two isozymes; Penicillium sp., Penicillium sp. CBS 120262 [Simpson 2007]
- type VII enzyme; Aspergillus niger [Tetianec 2005]
- type VII-S; Aspergillus niger [Gouda 2003]
- wild-type strain denoted BTL; Aspergillus niger [Hatzinikolaou 1996]
- A0A068CB13 (sequence with exchanges at V167T and K282E); Aspergillus niger, Aspergillus niger CECT 2775 [Marin-Navarro 2015]
- A0A7L7T1A0; Penicillium sp. MX3343 [Yuan 2020]
- B2MW81 (larvae collected from the cotton fields in Zhengzhou, Henan Province of China, gene HaGox); Helicoverpa armigera [Tang 2012]
- E3VW38; Aspergillus niger, Aspergillus niger ZM-8 [Wang 2020]
- ggox (Q9HFQ1); Aspergillus niger [Vuong 2016]
- GOD (K9L4P7); Penicillium chrysogenum [Zia 2013]
- GOX (D9ZFI1); Spodoptera exigua [Afshar 2010]

References:
[Kelley 1988] Kelley, R.L.; Reddy, C.A. Glucose oxidase of Phanerochaete chrysosporium (1988), Methods Enzymol., 161, 307-316.
[Kelley 1986] Kelley, R.L.; Reddy, C.A. Purification and characterization of glucose oxidase from ligninolytic cultures of Phanerochaete chrysosporium (1986), J. Bacteriol., 166, 269-274.
[Demura 1989] Demura, M.; Asakura, T. Immobilization of glucose oxidase with Bombyx mori silk fibroin by only stretching treatment and its application to glucose sensor (1989), Biotechnol. Bioeng., 33, 598-603.
[Okuma 1989] Okuma, H.; Sekimukai, S.; Hoshi, M.; Toyama, K.; Watanabe, E. Biosensor system for continuous flow determination of enzyme activities. I. Determination of glucose oxidase and lactic dehydrogenase activities (1989), Enzyme Microb. Technol., 11, 824-829.
[Takegawa 1989] Takegawa, K.; Fujiwara, K.; Iwahara, S.; Yamamoto, K.; Tochikura, T. Effect of deglycosylation of N-linked sugar chains on glucose oxidase from Aspergillus niger (1989), Biochem. Cell Biol., 67, 460-464.
[Rogalski 1988] Rogalski, J.; Fiedurek, J.; Szczordrak, J.; Kapusta, K.; Leonowicz, A. Optimization of glucose oxidase synthesis in submerged cultures of Aspergillus niger G-13 mutant (1988), Enzyme Microb. Technol., 10, 508-511.
[Ye 1988] Ye, W.N.; Combes, D.; Monsan, P. Influence of additives on the thermostability of glucose oxidase (1988), Enzyme Microb. Technol., 10, 498-502.
[Kozhukharova 1988] Kozhukharova, A.; Kirova, N.; Popova, Y.; Batsalova, K. Properties of glucose oxidase immobilized in gel of polyvinylalcohol (1988), Biotechnol. Bioeng., 32, 245-248.
[Eriksson 1987] Eriksson, K.O.; Kourteva, I.; Yao, K.; Liao, J.L.; Kilar, F.; Hjerten, S. Application of high-performance chromatographic and electrophoretic methods to the purification and characterization of glucose oxidase and catalase from Penicillium chrysogenum (1987), J. Chromatogr., 397, 239-249.
[Szajani 1987] Szajani, B.; Molnar, A.; Klamar, G.; Kalman, M. Preparation, characterization, and potential application of an immobilized glucose oxidase (1987), Appl. Biochem. Biotechnol., 14, 37-47.
[Fiedurek 1986] Fiedurek, J.; Rogalski, J.; Ilczuk, Z.; Leonowicz, A. Screening and mutagenesis of moulds for the improvement of glucose oxidase production (1986), Enzyme Microb. Technol., 8, 734-736.
[Woodward 1985] Woodward, J.; Wagner, M.; Lennon, K.W.; Zanin, G.; Scott, M. Coupling of glucose oxidase and Fenton's reaction for a simple and inexpensive assay of beta-glucosidase (1985), Enzyme Microb. Technol., 7, 449-453.
[Kunst 1984] Kunst, A.; Draeger, B.; Ziegenhorn, J. Colorimetric methods with glucose oxidase and peroxidase (1984), Methods Enzym. Anal. , 3rd Ed. (Bergmeyer, H. U. , ed. ), 6, 178-185.
[Alberti 1982] Alberti, B.N.; Klibanov, A.M. Preparative production of hydroquinone from benzoquinone catalysed by immobilized D-glucose oxidase (1982), Enzyme Microb. Technol., 4, 47-49.
[Solomon 1981] Solomon, B.; Lotan, N.; Katchalski-Katzir, E. Interaction of glucose oxidase with blue dextran (1981), J. Chromatogr., 215, 121-129.
[Cho 1978] Cho, Y.K.; Bailey, J.E. Immobilization of enzymes on activated carbon: Properties of immobilized glucoamylase, glucose oxidase, and gluconolactone (1978), Biotechnol. Bioeng., 20, 1651-1665.
[Karube 1977] Karube, I.; Hirano, K.I.; Suzuki, S. Glucose oxidase pellets (1977), Biotechnol. Bioeng., 19, 1233-1238.
[Nakamura 1976] Nakamura, S.; Hayashi, S.; Koga, K. Effect of periodate oxidation on the structure and properties of glucose oxidase (1976), Biochim. Biophys. Acta, 445, 294-308.
[Tsuge 1975] Tsuge, H.; Natsuaki, O.; Ohashi, K. Purification, properties, and molecular features of glucose oxidase from Aspergillus niger (1975), J. Biochem., 78, 835-843.
[Bright 1975] Bright, H.J.; Porter, D.J.T. Flavoprotein oxidases (1975), The Enzymes, 3rd Ed. (Boyer, P. D. , ed. ), 12, 421-505.
[Constantinides 1973] Constantinides, A.; Vieth, W.R.; Fernandes, P.M. Characterization of glucose oxidase immobilized on collagen (1973), Mol. Cell. Biochem., 1, 127-133.
[Pazur 1966] Pazur, J.H. Glucose oxidase from Aspergillus niger (1966), Methods Enzymol., 9, 82-87.
[Bentley 1963] Bentley, R. Glucose oxidase (1963), The Enzymes, 2nd Ed. (Boyer, P. D. , Lardy, H. , Myrbäck, K. , eds. ), 7, 567-586.
[Swoboda 1965] Swoboda, B.E.P.; Massey, V. Purification and properties of the glucose oxidase from Aspergillus niger (1965), J. Biol. Chem., 240, 2209-2215.
[Kusai 1960] Kusai, K.; Sekuzu, I.; Hagihara, B.; Okumuki, K.; Yamaguchi, S.; Nakai, M. Crystallization of glucose oxidase from Penicillium amagasakiense (1960), Biochim. Biophys. Acta, 40, 555-557.
[Yoshimura 1971] Yoshimura, T.; Isemura, T. Subunit structure of glucose oxidase from Penicillium amagasakiense (1971), J. Biochem., 69, 839-846.
[Abalikhina 1971] Abalikhina, T.A.; Morozkin, A.D.; Bogdanov, V.P.; Kaverznera, E.D Composition and structure of glucose oxidase from Penicillium vitale (1971), Biokhimiya, 36, 191-198.
[Chaga 1973] Chaga, S. Glucose oxidase extraction, concentration, and purification from Penicillium chrysogenum fermentation broths (1973), Nauchn. Tr. Nauchno-Issled. Inst. Konserv. Prom Plovdiv, 10, 173-178.
[VanDijken 1980] VanDijken, J.P.; Veenhuis, M. Cytochemical localization of glucose oxidase in peroxisomes of Aspergillus niger (1980), Eur. J. Appl. Microbiol. Biotechnol., 9, 275-283.
[Nakamatsu 1975] Nakamatsu, T.; Akamatsu, T.; Miyajima, R.; Shio, I. Microbial production of glucose oxidase (1975), Agric. Biol. Chem., 39, 1803-1811.
[Hayashi 1976] Hayashi, S.; Nakamura, S. Comparison of fungal glucose oxidases. Chemical, physicochemical and immunological studies (1976), Biochim. Biophys. Acta, 438, 37-48.
[Kalisz 1990] Kalisz, H.M.; Hecht, H.J.; Schomburg, D.; Schmid, R.D. Crystallization and preliminary X-ray diffraction studies of a deglycosylated glucose oxidase from Aspergillus niger (1990), J. Mol. Biol., 213, 207-209.
[Degani 1988] Degani, Y.; Heller, A. Direct electrical communication between chemically modified enzymes and metal electrodes. 2. Methods for bonding electron-transfer relays to glucose oxidase and D-amino-acid oxidase (1988), J. Am. Chem. Soc., 110, 2615-2620.
[Schepartz 1964] Schepartz, A.I.; Subers, M.H. Glucose oxidase of honey. I. Purification and some general properties of the enzyme (1964), Biochim. Biophys. Acta, 85, 228-237.
[Sanner 1991] Sanner, C.; Macheroux, P.; Ruterjans, H.; Muller, F.; Bacher, A. 15N- and 13C-NMR investigations of glucose oxidase from Aspergillus niger (1991), Eur. J. Biochem., 196, 663-672.
[Bright 1969] Bright, H.J.; Appleby, M. The pH dependence of the individual steps in the glucose oxidase reaction (1969), J. Biol. Chem., 244, 3625-3634.
[Voet 1984] Voet, J.G.; Andersen, E.C. Electrostatic control of enzyme reactions: the mechanism of inhibition of glucose oxidase by putrescine (1984), Arch. Biochem. Biophys., 233, 88-92.
[Chan 1977] Chan, T.W.; Bruice, T.C. One and two electron transfer reactions of glucose oxidase (1977), J. Am. Chem. Soc., 99, 2387-2389.
[Duke 1969] Duke, F.R.; Weibel, M.; Page, D.S.; Bulgrin, V.G.; Luthy, J. Glucose oxidase mechanism. Enzyme activation by substrate (1969), J. Am. Chem. Soc., 91, 3904-3909.
[Weibel 1971] Weibel, M.K.; Bright, H.J. The glucose oxidase mechanism. Interpretation of the pH dependence (1971), J. Biol. Chem., 246, 2734-2744.
[Swoboda 1969] Swoboda, B.E.P. The mechanism of binding of flavin-adenine dinucleotide to the apoenzyme of glucose oxidase and evidence for the involvement of multiple bonds (1969), Biochim. Biophys. Acta, 175, 380-387.
[Kim 1991] Kim, J.M.; Schmid, R.D. Comparison of Penicillium amagasakiense glucose oxidase purified as glyco- and aglyco-proteins (1991), FEMS Microbiol. Lett., 78, 221-226.
[Hecht 1993a] Hecht, H.J.; Kalisz, H.M.; Hendle, J.; Schmid, R.D.; Schomburg, D. Crystal structure of glucose oxidase from Aspergillus niger refined at 2.3 A resolution (1993), J. Mol. Biol., 229, 153-172.
[Shin 1993] Shin, K.S.; Youn, H.D.; Han, Y.H.; Kang, S.O.; Hah, Y.C. Purification and characterization of D-glucose oxidase from white-rot fungus Pleurotus ostreatus (1993), Eur. J. Biochem., 215, 747-752.
[Hellmuth 1995] Hellmuth, K.; Pluschkell, S.; Jung, J.K.; Ruttkowski, E.; Rinas, U. Optimization of glucose oxidase production by Aspergillus niger using genetic- and process-engineering techniques (1995), Appl. Microbiol. Biotechnol., 43, 978-984.
[Garzillo 1995] Garzillo, A.M.V.; Di Paolo, S.; Fenice, M.; Petruccioli, M.; Buonocore, V.; Federici, F. Production, purification and characterization of glucose oxidase from Penicillium variabile P16 (1995), Biotechnol. Appl. Biochem., 22, 169-178.
[Hatzinikolaou 1996] Hatzinikolaou, D.G.; Hansen, O.C.; Macris, B.J.; Tingey, A.; Kekos, D.; Goodenough, P.; Stougaard, P. A new glucose oxidase from Aspergillus niger: characterization and regulation studies of enzyme and gene (1996), Appl. Microbiol. Biotechnol., 46, 371-381.
[Kalisz 1997] Kalisz, H.M.; Hendle, J.; Schmid, R.D. Structural and biochemical properties of glycosylated and deglycosylated glucose oxidase from Penicillium amagasakiense (1997), Appl. Microbiol. Biotechnol., 47, 502-507.
[Rando 1997] Rando, D.; Kohring, G.W.; Giffhorn, F. Production, purification and characterization of glucose oxidase from a newly isolated strain of Penicillium pinophilum (1997), Appl. Microbiol. Biotechnol., 48, 34-40.
[Huwel 1997] Huwel, S.; Haalck, L.; Conrath, N.; Spener, F. Maltose phosphorylase from Lactobacillus brevis: purification, characterization, and application in a biosensor for ortho-phosphate (1997), Enzyme Microb. Technol., 21, 413-420.
[Witt 1998] Witt, S.; Singh, M.; Kalisz, H.M. Structural and kinetic properties of nonglycosylated recombinant Penicillium amagasakiense glucose oxidase expressed in Escherichia coli (1998), Appl. Environ. Microbiol., 64, 1405-1411.
[Haouz 1998] Haouz, A.; Twist, C.; Zentz, C.; Tauc, P.; Alpert, B. Dynamic and structural properties of glucose oxidase enzyme (1998), Eur. Biophys. J., 27, 19-25.
[Akhtar 2002] Akhtar, M.S.; Ahmad, A.; Bhakuni, V. Divalent cation induced changes in structural properties of the dimeric enzyme glucose oxidase: dual effect of dimer stabilization and dissociation with loss of cooperative interactions in enzyme monomer (2002), Biochemistry, 41, 7142-7149.
[Trytek 2002] Trytek, M.; Fiedurek, J. Biotransformation of D-limonene to carvone by means of glucose oxidase and peroxidase (2002), Acta Microbiol. Pol., 51, 57-62.
[Zhang 2004] Zhang, W.; Huang, Y.; Dai, H.; Wang, X.; Fan, C.; Li, G. Tuning the redox and enzymatic activity of glucose oxidase in layered organic films and its application in glucose biosensors (2004), Anal. Biochem., 329, 85-90.
[Semashko 2003] Semashko, T.V.; Mikhailova, R.V.; Eremin, A.N. Extracellular glucose oxidase of Penicillium funiculosum 46.1 (2003), Appl. Biochem. Microbiol., 39, 368-374.
[Akhtar 2003] Akhtar, M.S.; Bhakuni, V. Alkaline treatment has contrasting effects on the structure of deglycosylated and glycosylated forms of glucose oxidase (2003), Arch. Biochem. Biophys., 413, 221-228.
[Seymour 2002] Seymour, S.L.; Klinman, J.P. Comparison of rates and kinetic isotope effects using PEG-modified variants and glycoforms of glucose oxidase: the relationship of modification of the protein envelope to C-H activation and tunneling (2002), Biochemistry, 41, 8747-8758.
[Ivanova 2003] Ivanova, E.V.; Ershov, A.Y.; Laurinavicius, V.; Meskus, R.; Ryabov, A.D. Comparative kinetic study of D-glucose oxidation by ruthenium(III) compounds catalyzed by FAD-dependent glucose oxidase and PQQ-dependent glucose dehydrogenase (2003), Biochemistry, 68, 407-415.
[Yoshimoto 2004] Yoshimoto, M.; Miyazaki, Y.; Sato, M.; Fukunaga, K.; Kuboi, R.; Nakao, K. Mechanism for high stability of liposomal glucose oxidase to inhibitor hydrogen peroxide produced in prolonged glucose oxidation (2004), Bioconjug. Chem., 15, 1055-1061.
[Jan 2004] Jan, U.; Husain, Q. Preparation of a highly stable, very active and high-yield multilayered assembly of glucose oxidase using carbohydrate-specific polyclonal antibodies (2004), Biotechnol. Appl. Biochem., 39, 233-239.
[Gupta 2003] Gupta, S.; Mukhopadhyay, L.; Moulik, S.P. Kinetics in microemulsion V. Glucose oxidase catalyzed oxidation of beta-D-glucose in aqueous, micellar and water-in-oil microemulsion media (2003), Indian J. Biochem. Biophys., 40, 340-349.
[Gouda 2003] Gouda, M.D.; Singh, S.A.; Rao, A.G.; Thakur, M.S.; Karanth, N.G. Thermal inactivation of glucose oxidase. Mechanism and stabilization using additives (2003), J. Biol. Chem., 278, 24324-24333.
[Zoldak 2004] Zoldak, G.; Zubrik, A.; Musatov, A.; Stupak, M.; Sedlak, E. Irreversible thermal denaturation of glucose oxidase from Aspergillus niger is the transition to the denatured state with residual structure (2004), J. Biol. Chem., 279, 47601-47609.
[Brahim 2002] Brahim, S.; Narinesingh, D.; Guiseppi-Elie, A. Kinetics of glucose oxidase immobilized in p(HEMA)-hydrogel microspheres in a packed-bed bioreactor (2002), J. Mol. Catal. B, 18, 69-80.
[Wohlfahrt 2004] Wohlfahrt, G.; Trivic, S.; Zeremski, J.; Pericin, D.; Leskovac, V. The chemical mechanism of action of glucose oxidase from Aspergillus niger (2004), Mol. Cell. Biochem., 260, 69-83.
[Ko 2002] Ko, J.H.; Hahm, M.S.; Kang, H.A.; Nam, S.W.; Chung, B.H. Secretory expression and purification of Aspergillus niger glucose oxidase in Saccharomyces cerevisiae mutant deficient in PMR1 gene (2002), Protein Expr. Purif., 25, 488-493.
[Eryomin 2006] Eryomin, A.N.; Makarenko, M.V.; Zhukovskaya, L.A.; Mikhailova, R.V. Isolation and characterization of extracellular glucose oxidase from Penicillium adametzii LF F-2044.1 (2006), Appl. Biochem. Microbiol., 42, 304-311.
[Tetianec 2005] Tetianec, L.; Kulys, J. Study of kinetics of Aspergillus niger glucose oxidase reaction with pentacyanoferrates containing nucleophilic ligands (2005), Biologija (Vilnius), 4, 43-47.
[Ferreira 2005] Ferreira, L.F.; Taqueda, M.E.; Converti, A.; Vitolo, M.; Pessoa, A. Purification of glucose oxidase from Aspergillus niger by liquid-liquid cationic reversed micelles extraction (2005), Biotechnol. Prog., 21, 868-874.
[Bhatti 2006] Bhatti, H.N.; Madeeha, M.; Asgher, M.; Batool, N. Purification and thermodynamic characterization of glucose oxidase from a newly isolated strain of Aspergillus niger (2006), Can. J. Microbiol., 52, 519-524.
[Rost 2006] Rost, D.; Welker, A.; Welker, J.; Millonig, G.; Berger, I.; Autschbach, F.; Schuppan, D.; Mueller, S. Liver-homing of purified glucose oxidase: A novel in vivo model of physiological hepatic oxidative stress (H(2)O(2)) (2006), J. Hepatol., 46, 482-491.
[Kim 2005] Kim, H.; Kimura, S.; Ohno, N.; Okadome, M.; Takahashi, H.; Amachi, S.; Shinoyama, H.; Fujii, T. Purification of glucose oxidase and catalase produced by the apple blue mold, Penicillium expansum O-385-10, and their characteristics including the browning of apple fruit (2005), Jpn. J. Food Microbiol., 22, 10-16.
[Simpson 2007] Simpson, C.; Jordaan, J.; Gardiner, N.S.; Whiteley, C. Isolation, purification and characterization of a novel glucose oxidase from Penicillium sp. CBS 120262 optimally active at neutral pH (2007), Protein Expr. Purif., 51, 260-266.
[Jan 2006] Jan, U.; Khan, A.A.; Husain, Q. A study on the comparative stability of insoluble complexes of glucose oxidase obtained with concanavalin A and specific polyclonal antibodies (2006), World J. Microbiol. Biotechnol., 22, 1033-1039.
[Zargari 2007] Zargari, A.; Selander, C.; Rasool, O.; Ghanem, M.; Gadda, G.; Crameri, R.; Scheynius, A. Mala s12 is a major allergen in patients with atopic eczema and has sequence similarities to the GMC oxidoreductase family (2007), Allergy, 62, 695-703.
[Van Hellemond 2009] Van Hellemond, E.; Vermote, L.; Koolen, W.; Sonke, T.; Zandvoort, E.; Heuts, D.; Janssen, D.; Fraaije, M. Exploring the biocatalytic scope of alditol oxidase from Streptomyces coelicolor (2009), Adv. Synth. Catal., 351, 1523-1530.
[Bahshi 2008] Bahshi, L.; Frasconi, M.; Tel-Vered, R.; Yehezkeli, O.; Willner, I. Following the biocatalytic activities of glucose oxidase by electrochemically cross-linked enzyme-Pt nanoparticles composite electrodes (2008), Anal. Chem., 80, 8253-8259.
[Yu 2009] Yu, J.H.; Kang, S.G.; Jung, U.Y.; Jun, C.H.; Kim, H. Effects of omega-3 fatty acids on apoptosis of human gastric epithelial cells exposed to silica-immobilized glucose oxidase (2009), Ann. N. Y. Acad. Sci., 1171, 359-364.
[Wong 2008] Wong, C.M.; Wong, K.H.; Chen, X.D. Glucose oxidase: natural occurrence, function, properties and industrial applications (2008), Appl. Microbiol. Biotechnol., 78, 927-938.
[van Bloois 2009] van Bloois, E.; Winter, R.T.; Janssen, D.B.; Fraaije, M.W. Export of functional Streptomyces coelicolor alditol oxidase to the periplasm or cell surface of Escherichia coli and its application in whole-cell biocatalysis (2009), Appl. Microbiol. Biotechnol., 83, 679-687.
[Hu 2008] Hu, Y.H.; Leung, D.W.; Kang, L.; Wang, C.Z. Diet factors responsible for the change of the glucose oxidase activity in labial salivary glands of Helicoverpa armigera (2008), Arch. Insect Biochem. Physiol., 68, 113-121.
[Miron 2008] Miron, J.; Vazquez, J.; Gonzalez, M.; Murado, M. Joint effect of nitrogen and phosphorous on glucose oxidase production by Aspergillus niger: Discussion of an experimental design with a risk of co-linearity (2008), Biochem. Eng. J., 40, 54-63.
[Forneris 2008] Forneris, F.; Heuts, D.; Delvecchio, M.; Rovida, S.; Fraaije, M.; Mattevi, A. Structural analysis of the catalytic mechanism and stereoselectivity in Streptomyces coelicolor alditol oxidase (2008), Biochemistry, 47, 978-985.
[Jairajpuri 2008] Jairajpuri, D.S.; Fatima, S.; Saleemuddin, M. Complexing of glucose oxidase with anti-glucose oxidase antibodies or the F(ab)(2)/F(ab) fragments derived therefrom protects both the enzyme and antibody/antibody fragments against glycation (2008), Biochemistry, 73, 1235-1241.
[Tao 2009] Tao, Z.; Raffel, R.A.; Souid, A.K.; Goodisman, J. Kinetic studies on enzyme-catalyzed reactions: oxidation of glucose, decomposition of hydrogen peroxide and their combination (2009), Biophys. J., 96, 2977-2988.
[Gao 2009] Gao, F.; Courjean, O.; Mano, N. An improved glucose/O2 membrane-less biofuel cell through glucose oxidase purification (2009), Biosens. Bioelectron., 25, 356-361.
[Bankar 2009] Bankar, S.B.; Bule, M.V.; Singhal, R.S.; Ananthanarayan, L. Glucose oxidase - an overview (2009), Biotechnol. Adv., 27, 489-501.
[Johnstone-Robertson 2008] Johnstone-Robertson, M.; Clarke, K.; Harrison, S. Characterization of the distribution of glucose oxidase in Penicillium sp. CBS 120262 and Aspergillus niger NRRL-3 cultures and its effect on integrated product recovery (2008), Biotechnol. Bioeng., 99, 910-918.
[Oh 2008] Oh, P.; Lim, K. Protective activity of 30 kDa phytoglycoprotein from glucose/glucose oxidase-induced cell death in primary cultured mouse thymocytes (2008), Environ. Toxicol. Pharmacol., 25, 114-120.
[Jo 2009] Jo, S.M.; Lee, H.Y.; Kim, J.C. Glucose-sensitivity of liposomes incorporating conjugates of glucose oxidase and poly(N-isopropylacrylamide-co-methacrylic acid-co-octadecylacrylate) (2009), Int. J. Biol. Macromol., 45, 421-426.
[Paz-Alfaro 2009] Paz-Alfaro, K.J.; Ruiz-Granados, Y.G.; Uribe-Carvajal, S.; Sampedro, J.G. Trehalose-mediated thermal stabilization of glucose oxidase from Aspergillus niger (2009), J. Biotechnol., 141, 130-136.
[Guiseppi-Elie 2009] Guiseppi-Elie, A.; Choi, S.; Geckeler, K. Ultrasonic processing of enzymes: Effect on enzymatic activity of glucose oxidase (2009), J. Mol. Catal. B, 58, 118-123.
[Wu 2009] Wu, X.; Zhao, B.; Wu, P.; Zhang, H.; Cai, C. Effects of ionic liquids on enzymatic catalysis of the glucose oxidase toward the oxidation of glucose (2009), J. Phys. Chem. B, 113, 13365-13373.
[He 2009] He, C.; Liu, J.; Xie, L.; Zhang, Q.; Li, C.; Gui, D.; Zhang, G.; Wu, C. Activity and thermal stability improvements of glucose oxidase upon adsorption on core-shell PMMA-BSA nanoparticles (2009), Langmuir, 25, 13456-13460.
[Kumar 2009] Kumar, S.; Sitasawad, S.L. N-acetylcysteine prevents glucose/glucose oxidase-induced oxidative stress, mitochondrial damage and apoptosis in H9c2 cells (2009), Life Sci., 84, 328-336.
[Moreno-Jimenez 2008] Moreno-Jimenez, R.; Garcia-Soto, J.; Martinez-Cadena, G. Small GTP-binding proteins are associated with chitosomes and vesicles carrying glucose oxidase from Mucor circinelloides (2008), Microbiology, 154, 842-851.
[Liu 2009] Liu, Q.; Rauth, A.M.; Liu, J.; Babakhanian, K.; Wang, X.; Bendayan, R.; Wu, X.Y. Characterization of a microsphere formulation containing glucose oxidase and its in vivo efficacy in a murine solid tumor model (2009), Pharm. Res., 26, 2343-2357.
[Hashemifard 2010] Hashemifard, N.; Mohsenifar, A.; Ranjbar, B.; Allameh, A.; Lotfi, A.S.; Etemadikia, B. Fabrication and kinetic studies of a novel silver nanoparticles-glucose oxidase bioconjugate (2010), Anal. Chim. Acta, 675, 181-184.
[Macias-Sanchez 2011] Macias-Sanchez, K.; Garcia-Soto, J.; Lopez-Ramirez, A.; Martinez-Cadena, G. Rho1 and other GTP-binding proteins are associated with vesicles carrying glucose oxidase activity from Fusarium oxysporum f. sp. lycopersici (2011), Antonie van Leeuwenhoek, 99, 671-680.
[Altikatoglu 2010] Altikatoglu, M.; Basaran, Y.; Arioz, C.; Ogan, A.; Kuzu, H. Glucose oxidase-dextran conjugates with enhanced stabilities against temperature and pH (2010), Appl. Biochem. Biotechnol., 160, 2187-2197.
[Eryomin 2009] Eryomin, A.; Zhukovskaya, L.; Mikhailova, R. Effect of salts and Triton X-100 on ultrafiltration purification and properties of extracellular glucose oxidase from Penicillium adametzii LF F-2044.1 (2009), Appl. Biochem. Microbiol., 45, 248-257.
[Bhatti 2009] Bhatti, H.; Saleem, N. Characterization of glucose oxidase from Penicillium notatum (2009), Food Technol. Biotechnol., 47, 331-335.
[Courjean 2011] Courjean, O.; Mano, N. Recombinant glucose oxidase from Penicillium amagasakiense for efficient bioelectrochemical applications in physiological conditions (2011), J. Biotechnol., 151, 122-129.
[Afshar 2010] Afshar, K.; Dufresne, P.J.; Pan, L.; Merkx-Jacques, M.; Bede, J.C. Diet-specific salivary gene expression and glucose oxidase activity in Spodoptera exigua (Lepidoptera: Noctuidae) larvae (2010), J. Insect Physiol., 56, 1798-1806.
[Wang 2010] Wang, Q.; Xu, W.; Wu, P.; Zhang, H.; Cai, C.; Zhao, B. New insights into the effects of thermal treatment on the catalytic activity and conformational structure of glucose oxidase studied by electrochemistry, IR spectroscopy, and theoretical calculation (2010), J. Phys. Chem. B, 114, 12754-12764.
[Maruthasalam 2010] Maruthasalam, S.; Liu, Y.L.; Sun, C.M.; Chen, P.Y.; Yu, C.W.; Lee, P.F.; Lin, C.H. Constitutive expression of a fungal glucose oxidase gene in transgenic tobacco confers chilling tolerance through the activation of antioxidative defence system (2010), Plant Cell Rep., 29, 1035-1048.
[Cao 2012] Cao, X.; Li, Y.; Zhang, Z.; Yu, J.; Qian, J.; Liu, S. Catalytic activity and stability of glucose oxidase/horseradish peroxidase co-confined in macroporous silica foam (2012), Analyst, 137, 5785-5791.
[Tang 2012] Tang, Q.; Hu, Y.; Kang, L.; Wang, C.Z. Characterization of glucose-induced glucose oxidase gene and protein expression in Helicoverpa armigera larvae (2012), Arch. Insect Biochem. Physiol., 79, 104-119.
[Ritter 2013] Ritter, D.W.; Roberts, J.R.; McShane, M.J. Glycosylation site-targeted PEGylation of glucose oxidase retains native enzymatic activity (2013), Enzyme Microb. Technol., 52, 279-285.
[Kagan 2013] Kagan, M.; Kivirand, K.; Rinken, T. Modulation of enzyme catalytic properties and biosensor calibration parameters with chlorides: Studies with glucose oxidase (2013), Enzyme Microb. Technol., 53, 278-282.
[Holland 2011] Holland, J.T.; Lau, C.; Brozik, S.; Atanassov, P.; Banta, S. Engineering of glucose oxidase for direct electron transfer via site-specific gold nanoparticle conjugation (2011), J. Am. Chem. Soc., 133, 19262-19265.
[Seehuber 2013] Seehuber, A.; Dahint, R. Conformation and activity of glucose oxidase on homogeneously coated and nanostructured surfaces (2013), J. Phys. Chem. B, 117, 6980-6989.
[Zhang 2011] Zhang, Y.; Rochefort, D. Activity, conformation and thermal stability of laccase and glucose oxidase in poly(ethyleneimine) microcapsules for immobilization in paper (2011), Process Biochem., 46, 993-1000.
[Mecheri 2015] Mecheri, B.; De Porcellinis, D.; Campana, P.T.; Rainer, A.; Trombetta, M.; Marletta, A.; Oliveira, O.N.; Licoccia, S. Tuning structural changes in glucose oxidase for enzyme fuel cell applications (2015), ACS Appl. Mater. Interfaces, 7, 28311-28318 .
[Semashko 2013] Semashko, T.; Mikhailova, R.; Ramanaviciene, A.; Ramanavicius, A. Specificity of glucose oxidase from Penicillium funiculosum 46.1 towards some redox mediators (2013), Appl. Biochem. Biotechnol., 171, 1739-1749 .
[Volc 1996] Volc, J.; Kubatova, E.; Daniel, G.; Prikrylova, V. Only C-2 specific glucose oxidase activity is expressed in ligninolytic cultures of the white rot fungus Phanerochaete chrysosporium (1996), Arch. Microbiol., 165, 421-424 .
[Yu 2014] Yu, J.; Zhang, Y.; Liu, S. Enzymatic reactivity of glucose oxidase confined in nanochannels (2014), Biosens. Bioelectron., 55, 307-312 .
[Zia 2013] Zia, M.; Riaz, A.; Rasul, S.; Abbas, R. Evaluation of antimicrobial activity of glucose oxidase from Aspergillus niger EBL-A and Penicillium notatum (2013), Braz. Arch. Biol. Technol., 56, 956-961 .
[Suraniti 2013] Suraniti, E.; Courjean, O.; Gounel, S.; Tremey, E.; Mano, N. Uncovering and redesigning a key amino acid of glucose oxidase for improved biotechnological applications (2013), Electroanalysis, 25, 606-611 .
[Xu 2017] Xu, G.; Xu, Y.; Li, A.; Chen, T.; Liu, J. Enzymatic bioactivity investigation of glucose oxidase modified with hydrophilic or hydrophobic polymers via in situ RAFT polymerization (2017), J. Polym. Sci. A, 55, 1289-1293 .
[Marin-Navarro 2015] Marin-Navarro, J.; Roupain, N.; Talens-Perales, D.; Polaina, J. Identification and structural analysis of amino acid substitutions that increase the stability and activity of Aspergillus niger glucose oxidase (2015), PLoS ONE, 10, e0144289 .
[Tribst 2014] Tribst, A.A.; Cota, J.; Murakami, M.T.; Cristianini, M. Effects of high pressure homogenization on the activity, stability, kinetics and three-dimensional conformation of a glucose oxidase produced by Aspergillus niger (2014), PLoS ONE, 9, e103410 .
[Todde 2014] Todde, G.; Hovmoeller, S.; Laaksonen, A.; Mocci, F. Glucose oxidase from Penicillium amagasakiense characterization of the transition state of its denaturation from molecular dynamics simulations (2014), Proteins, 82, 2353-2363 .
[Jithendar 2015] Jithendar, T.; Sairam, K.; Verma, V. Research journal of pharmaceutical, biological and chemical sciences purification, characterization, thermostability and shelf life studies of glucose oxidase from Aspergillus niger PIL7 (2015), Res. J. Pharm. Biol. Chem. Sci., 6, 1666-1678 .
[Vuong 2016] Vuong, T.V.; Foumani, M.; MacCormick, B.; Kwan, R.; Master, E.R. Direct comparison of gluco-oligosaccharide oxidase variants and glucose oxidase substrate range and H2O2 stability (2016), Sci. Rep., 6, 37356 .
[Yuivar 2017] Yuivar, Y.; Barahona, S.; Alcaino, J.; Cifuentes, V.; Baeza, M. Biochemical and thermodynamical characterization of glucose oxidase, invertase, and alkaline phosphatase secreted by antarctic yeasts (2017), Front. Mol. Biosci., 4, 86 .
[Kriaa 2020a] Kriaa, M.; Boukedi, H.; Ben Rhouma, M.; Ben Nasr, Y.; Tounsi, S.; Mellouli, L.; Kammoun, R. Overproduction of glucose oxidase by Aspergillus tubingensis CTM 507 randomly obtained mutants and study of its insecticidal activity against Ephestia kuehniella (2020), BioMed Res. Int., 2020, 9716581 .
[Kriaa 2020b] Kriaa, M.; Hammami, I.; Sahnoun, M.; Azebou, M.; Triki, M.; Kammoun, R. Purification, biochemical characterization and antifungal activity of a novel Aspergillus tubingensis glucose oxidase steady on broad range of pH and temperatures (2020), Bioprocess Biosyst. Eng., 38, 2155-2166 .
[Yuan 2020] Yuan, M.; Ning, C.; Yang, S.; Liang, Q.; Mou, H.; Liu, Z. A new cold-active glucose oxidase from Penicillium high-level expression and application in fish preservation (2020), Front. Microbiol., 11, 606007 .
[Wang 2020] Wang, Y.; Wang, J.; Leng, F.; Ma, J.; Bagadi, A. Expression of Aspergillus niger glucose oxidase in Pichia pastoris and its antimicrobial activity against Agrobacterium and Escherichia coli (2020), PeerJ, 8, e9010 .
[Jagathy 2017] Jagathy, K.; Kalpana, K.; Rajeshkumar, S. Production, optimization, characterization and immobilization of glucose oxidase from Aspergillus species (2017), Res. J. Pharm. Technol., 10, 1924-1928 .